PAR-3-VE-cadherin-beta-catenin complex

Organism: Homo sapiens

Subunits:
Cadherin-5 (CDH5, UniProt P33151). Cadherins are calcium dependent cell adhesion proteins. They preferentially interact with themselves in a homophilic manner in connecting cells; cadherins may thus contribute to the sorting of heterogeneous cell types. This cadherin may play a important role in endothelial cell biology through control of the cohesion and organization of the intercellular junctions. It associates with alpha-catenin forming a link to the cytoskeleton
Catenin beta-1 (CTNNB1, UniProt P35222). Involved in signal transduction through the Wnt pathway. Nuclear beta-catenin it involved in transcriptional regulation by association with transcription factors of the TCF/LEF family
Partitioning defective 3 homolog (PARD3, UniProt Q8TEW0). Adapter protein involved in asymmetrical cell division and cell polarization processes. Seems to play a central role in the formation of epithelial tight junctions. Targets the phosphatase PTEN to cell junctions. Association with PARD6B may prevent the interaction of PARD3 with F11R/JAM1, thereby preventing tight junction assembly. The PARD6-PARD3 complex links GTP-bound Rho small GTPases to atypical protein kinase C proteins. Required for establishment of neuronal polarity and normal axon formation in cultured hippocampal neurons